Left side:
- 1-hexadecanoyl-sn-glycero-3-phosphocholine: CHEBI:72998; formula C24H50NO7P, charge 0; SMILES CCCCCCCCCCCCCCCC(=O)OC[C@@H](O)COP(=O)([O-])OCC[N+](C)(C)C
Right side:
- 1-hexadecanoyl-sn-glycero-2,3-cyclic phosphate [1-palmitoyl-sn-glycero-2,3-cyclic-phosphate(1−)]: CHEBI:143893; formula C19H36O6P, charge -1; SMILES CCCCCCCCCCCCCCCC(=O)OC[C@@H]1COP(=O)([O-])O1
- choline: CHEBI:15354; formula C5H14NO, charge 1; SMILES C[N+](C)(C)CCO
Reaction SMILES (left to right): CCCCCCCCCCCCCCCC(=O)OC[C@@H](O)COP(=O)([O-])OCC[N+](C)(C)C>>CCCCCCCCCCCCCCCC(=O)OC[C@@H]1COP(=O)([O-])O1.C[N+](C)(C)CCO
Status: approved, chemically balanced.

Enzymes curated in Swiss-Prot (2 proteins, 2 organisms):
- Loxosceles arizonica (Arizona brown spider): Dermonecrotic toxin LarSicTox-alphaIB2bi (Q4ZFU2; experimental; PMID:24009677)
- Loxosceles intermedia (Brown spider): Dermonecrotic toxin LiSicTox-alphaIA1a (P0CE80; curator inference; PMID:21590705)

Literature: PMID:24009677

These participants make up RHEA:60656: 1-hexadecanoyl-sn-glycero-3-phosphocholine = 1-hexadecanoyl-sn-glycero-2,3-cyclic phosphate + choline
Specific form of: a 1-acyl-sn-glycero-3-phosphocholine = a 1-acyl-sn-glycero-2,3-cyclic phosphate + choline (RHEA:60700)
